cirbpb (ZFIN:ZDB-GENE-030131-5841)
GO-CAM causal activity model. Organism: Danio rerio.

Annotated activities:
- cirbpb acts causally upstream of or within response to cold [PMID 18805806]